# C1b-C2x:*-*:C1b+C2c-C1x+C2y; C1z-C1z:O2x+*-*+C1y:C1a+C1a+C1y-C1a+C1a+C1y; C2b-C1y:*-C1z:C1b+C2c-C1b+C2y; O2x-O1a:C1z-*:C1y-C1y
KEGG reaction class RC02622 (atom-type changes at the reaction centre, the different atoms and the matched atoms)

## Substrate-product pairs
  (S)-2,3-Epoxysqualene / Camelliol C

## Reactions
  (S)-2,3-Epoxysqualene <=> Camelliol C (R09713)

## Pathways
  Sesquiterpenoid and triterpenoid biosynthesis (rn00909)

## Orthologs
  camelliol C synthase [EC:5.4.99.38] (K15822)
